Aldehyde dehydrogenase, dimeric NADP-preferring (ALDH3A1, UniProt P30838)

Organism: Homo sapiens
EC: 1.2.1.5

Reactions catalysed:
3,4-Dihydroxymandelaldehyde + NAD + Water => 3,4-Dihydroxymandelic acid + NADH + Hydrogen Ion
Homovanillin + NAD + Water => Homovanillic acid + NADH + Hydrogen Ion
Methylimidazole acetaldehyde + NADP + Water => Methylimidazoleacetic acid + NADPH + Hydrogen Ion
Homovanillin + NADP + Water => p-Hydroxyphenylacetic acid + NADPH
Glyceric acid + NADP + Water <=> Glyceraldehyde + NADPH
3-Methoxy-4-hydroxyphenylglycolaldehyde + NADP + Water => Vanillylmandelic acid + NADPH
Acrolein + NAD + Water => Acrylic acid + NADH + Hydrogen Ion
Aldophosphamide + NAD + Water => Carboxyphosphamide + NADH + Hydrogen Ion
Acrolein => Acrylic acid
3-Carbamoyl-2-phenylpropionaldehyde + Water + NAD => 3-Carbamoyl-2-phenylpropionic acid + NADH + Hydrogen Ion
3-Carbamoyl-2-phenylpropionaldehyde => 3-Carbamoyl-2-phenylpropionic acid

Function:
ALDHs play a major role in the detoxification of alcohol-derived acetaldehyde. They are involved in the metabolism of corticosteroids, biogenic amines, neurotransmitters, and lipid peroxidation. This protein preferentially oxidizes aromatic aldehyde substrates. It may play a role in the oxidation of toxic aldehydes.